Organism: Rattus norvegicus

Receptors in cell-cell communication lists:
1. Tfr2 (Transferrin receptor protein 2): listed by ConnectomeDB2025; inferred from the human pair; PMID 11027676
2. Tfrc (Transferrin receptor protein 1): listed by ConnectomeDB2025; PMID 12210842, 15056661, 6268632, 6270680

Ligand: Tf
Protein name: Serotransferrin